RHEA:34199: aureusidin synthase

Enzyme classification: EC 1.21.3.6, aureusidin synthase
Equation: 2',3,4,4',6'-pentahydroxychalcone 4'-O-beta-D-glucoside + O2 + H(+) = bracteatin 6-O-beta-glucoside + H2O
Left side:
- 2',3,4,4',6'-pentahydroxychalcone 4'-O-beta-D-glucoside [2',3,4,4',6'-pentahydroxychalcone 4'-O-β-D-glucoside(1−)]: CHEBI:77622; formula C21H21O11, charge -1; SMILES O=C(/C=C/c1ccc(O)c(O)c1)c1c([O-])cc(O[C@@H]2O[C@H](CO)[C@@H](O)[C@H](O)[C@H]2O)cc1O
- O2 [dioxygen]: CHEBI:15379; formula O2, charge 0; SMILES O=O
- H(+) [hydron]: CHEBI:15378; formula H, charge 1; SMILES [H+]
Right side:
- bracteatin 6-O-beta-glucoside [bracteatin 6-O-β-glucoside]: CHEBI:66907; formula C21H20O12, charge 0; SMILES O=C1C(=Cc2cc(O)c(O)c(O)c2)Oc2cc(O[C@@H]3O[C@H](CO)[C@@H](O)[C@H](O)[C@H]3O)cc(O)c21
- H2O [water]: CHEBI:15377; formula H2O, charge 0; SMILES O
Reaction SMILES (left to right): O=C(/C=C/C1=CC=C(O)C(O)=C1)C1=C(O)C=C(O[C@@H]2O[C@H](CO)[C@@H](O)[C@H](O)[C@H]2O)C=C1[O-].O=O.[H+]>>O=C1C(=CC2=CC(O)=C(O)C(O)=C2)O/C2=C\C(O[C@@H]3O[C@H](CO)[C@@H](O)[C@H](O)[C@H]3O)=C/C(O)=C\12.[H]O[H]
Status: approved, chemically balanced.
Gene Ontology function: GO:0033793 aureusidin synthase activity
Cross-references: MetaCyc RXN-8456; KEGG R08009

Enzymes curated in Swiss-Prot (1 proteins, 1 organisms):
- Antirrhinum majus (Garden snapdragon): AS1, Aureusidin synthase (Q9FRX6; experimental; PMID:11073455, PMID:11418122)

Literature: PMID:16832053, PMID:11418122, PMID:11164594, PMID:11073455
